Reaction: L-serine [side 1] + L-tryptophan [side 2] = L-serine [side 2] + L-tryptophan [side 1]
Mass and charge balanced. Transport between compartments.
Compounds:
- L-serine (MNXM737787; chebi:33384), C3H7NO3, charge 0, SMILES [NH3+][C@@H](CO)C(=O)[O-]
- L-tryptophan (MNXM741553; chebi:57912), C11H12N2O2, charge 0, SMILES [NH3+][C@@H](CC1=CNC2=C1C=CC=C2)C(=O)[O-]

The same reaction in each source database:
- BiGG: L-Serine [cytosol] + L-Tryptophan [extracellular] = L-Tryptophan [cytosol] + L-Serine [extracellular]
- VMH: L-serine [extracellular] + L-tryptophan [cytosol] => L-serine [cytosol] + L-tryptophan [extracellular]

Names: Amino Acid-Polyamine-Organocation (APC)
EC numbers: 2.A.3.8.1
Source identifiers: BiGG r1586, VMH r1586
MetaNetX MNXR105540
